A KEGG ortholog group

Reactions catalysed
Tetrachloroethene + 2 H+ <=> Trichloroethene + Hydrochloric acid (R05499)
Trichloroethene + 2 H+ <=> trans-1,2-Dichloroethene + Hydrochloric acid (R05500)
Trichloroethene + 2 H+ <=> cis-1,2-Dichloroethene + Hydrochloric acid (R05501)

Pathways
Chloroalkane and chloroalkene degradation (map00625)
Metabolic pathways (map01100)
Microbial metabolism in diverse environments (map01120)

Functional classification
Enzymes > 1. Oxidoreductases > 1.21  Catalysing the reaction X-H + Y-H = X-Y > 1.21.99  With unknown physiological acceptors > 1.21.99.5  this ortholog

This ortholog is tetrachloroethene reductive dehalogenase.
KEGG ortholog K21647
Symbol: pceA
EC: 1.21.99.5

Cross-references
RN: R05499 R05500 R05501
GO: 0050629

References
Neumann A et al. Tetrachloroethene dehalogenase from Dehalospirillum multivorans: cloning, sequencing of the encoding genes, and expression of the pceA gene in Escherichia coli. J Bacteriol 180:4140-5 (1998) PMID:9696761
